Organism: Homo sapiens
Source: PanglaoDB, cell type

Members (16):
1. ATOH1, CD99, CHGA, FLI1, GFI1, GNAI1, ID2, KRT18, KRT20, KRT8, PIEZO2, POU4F3, SOX2, TRPV4, TTF1, VIL1

Category: Merkel cells